A pathway in Mus musculus.

Steps of the pathway:
- Ethanolamine => O-Phosphoethanolamine (catalysed by (Etnk2, Etnk1))
- O-Phosphoethanolamine => CDP-Ethanolamine (catalysed by Pcyt2)
- CDP-Ethanolamine -> Phosphatidylethanolamine (catalysed by Cept1)
- Phosphatidylethanolamine => Phosphatidylcholines (dashed line)
- Phosphatidylcholines => Choline (catalysed by Pld1)
- Choline => Phosphocholine (catalysed by Chka)
- Choline => Betaine (catalysed by Chdh)
- Phosphocholine => CDP-choline (catalysed by (Pcyt1a, Pcyt1b))
- CDP-choline -> Phosphatidylcholines (catalysed by Chpt1)
- Betaine -> Dimethylglycine (catalysed by (Bhmt2, Bhmt))
- Dimethylglycine -> Sarcosine (catalysed by Dmgdh)
- Sarcosine -> Glycine (catalysed by Sardh)
- Glycine -> Sarcosine
- Folic acid -> 10-formyldihydrofolate
- 10-formyldihydrofolate -> Tetrahydrofolic acid (catalysed by Dhfr)
- Tetrahydrofolic acid -> 5,10-Methenyltetrahydrofolic acid (catalysed by Shmt2)
- 5,10-Methenyltetrahydrofolic acid -> 10-formyldihydrofolate (catalysed by Tyms)
- 5,10-Methenyltetrahydrofolic acid -> 5-Methyltetrahydrofolic acid (catalysed by Mthfr)
- 5-Methyltetrahydrofolic acid -> Tetrahydrofolic acid (catalysed by Mtr)
- L-Serine -> Glycine
- 5-oxoproline => Glutamate
- Gclm stimulates Gclc
- H2O2 => H2O (catalysed by (Gpx5, Gpx7, Gpx6, Gpx4, Gpx2, Gpx1, Gpx3))
- NADPH => NADP
- L-Methionine -> S-Adenosylmethionine (catalysed by (Mat2a, Mat1a))
- S-Adenosylmethionine -> S-Adenosylhomocysteine (catalysed by Pemt, (Dnmt3a, Dnm1), Gnmt)
- S-Adenosylhomocysteine => Homocysteine (catalysed by Ahcyl1)
- Homocysteine -> L-Methionine
- Homocysteine + L-Serine => L-Cystathionine (catalysed by Cbs)
- L-Cystathionine => 2-oxobutanoate (catalysed by Cth)
- L-Cystathionine => L-Cysteine (catalysed by Cth)
- 2-oxobutanoate => (S)-2-Aminobutanoate (catalysed by (Bcat1, Bcat2))
- (S)-2-Aminobutanoate => gamma-L-Glutamyl-L-2-aminobutyrate (catalysed by (Gclc, Gclm))
- (S)-2-Aminobutanoate => 2-oxobutanoate (catalysed by Agxt2)
- gamma-L-Glutamyl-L-2-aminobutyrate => Ophthalmate (catalysed by Gss)
- L-Cysteine => 3-Sulfinoalanine (catalysed by Cdo1)
- L-Cysteine + Glutamate => gamma-Glutamylcysteine (catalysed by Gclc)
- 3-Sulfinoalanine => Hypotaurine (catalysed by Csad, (Gad1, Gad2))
- Hypotaurine => Taurine
- Taurine => Taurochenodesoxycholic acid (catalysed by Baat)
- Taurine => Taurocholic acid (catalysed by Baat)
- Taurochenodesoxycholic acid => [Bile acid biosynthesis]
- Taurocholic acid => [Bile acid biosynthesis]
- gamma-Glutamylcysteine + Glycine => Glutathione (GSH) (catalysed by Gss)
- Glutathione (GSH) => Glutathione disulfide (GSSG)
- Glutathione disulfide (GSSG) => Glutathione (GSH) (this step catalyses Gsr)

Also drawn, without a connecting line: (Sod1, Sod3, Sod2); Total Phospholipids

Gene products (52): Etnk2, Gpx5, Sod1, Csad, Chpt1, Dhfr, Pcyt1a, Mat2a, Gsr, Pcyt1b, Etnk1, Cept1, Sod3, Mat1a, Gpx7, Cth, Gss, Chdh, Dnmt3a, Bhmt2, Mthfr, Dnm1, Pld1, Sod2, Gpx6, Chkb, Gad1, Cdo1, Gad2, Gnmt, Bhmt, Shmt1, Pcyt2, Sardh, Gpx4, Gpx2, Gpx1, Mtr, Gclm, Gpx3, Ahcyl1, Cbs, Dmgdh, Baat, Shmt2, Chka, Tyms, Gclc, Pemt, Bcat1, Agxt2, Bcat2

Small molecules: H2O, H2O2, S-Adenosylhomocysteine, Total Phospholipids, L-Methionine, 3-Sulfinoalanine, L-Cysteine, NADP, Hypotaurine, Glutathione (GSH), Tetrahydrofolic acid, Phosphocholine, Ethanolamine, Taurocholic acid, Glutathione disulfide (GSSG), 5,10-Methenyltetrahydrofolic acid, Taurochenodesoxycholic acid, Glutamate, CDP-choline, O-Phosphoethanolamine, Phosphatidylethanolamine, Dimethylglycine, Betaine, Phosphatidylcholines, L-Serine, Taurine, NADPH, Sarcosine, CDP-Ethanolamine, 10-formyldihydrofolate, 5-oxoproline, 5-Methyltetrahydrofolic acid, L-Cystathionine, Folic acid, S-Adenosylmethionine, Homocysteine, Glycine, Choline, gamma-Glutamylcysteine, 2-oxobutanoate, (S)-2-Aminobutanoate, gamma-L-Glutamyl-L-2-aminobutyrate, Ophthalmate

Pathway name: One-carbon metabolism and related pathways
Mus musculus pathway, WikiPathways WP1770
Classified as: folate mediated one-carbon metabolic pathway

This pathway shows the carbon metabolism over grey and related pathways around it. Source KEGG.

Linked pathways: Bile acid biosynthesis
Diagram labels: Oxidative stress enzymes